CTBP-CTIP-BRCA1
Signalling relations curated in SPIKE. Organism: Homo sapiens.
Functional link of BRCA1 and ataxia telangiectasia gene product in DNA damage response Shang Li, Nicholas S. Y. Ting, Lei Zheng, Phang-Lang Chen, Yael Ziv , Yosef Shiloh , Eva Y.-H. P. Lee & Wen-Hwa Lee NATURE ,VOL 406 , 13 JULY 2000 |www.nature.com PP210

- Complex with members: RBBP8, BRCA1, CTBP1